# anaerobic nitric oxide reductase flavorubredoxin
KEGG ortholog K12264
Symbol: norV

## Functional classification
  KEGG Orthology (KO) > Not Included in Pathway or Brite > Unclassified: metabolism > Energy metabolism

## Genes in model organisms
  Escherichia coli K-12 MG1655: norV

## Cross-references
  COG: COG0426 COG1773

## References
  Gardner AM et al. Flavorubredoxin, an inducible catalyst for nitric oxide reduction and detoxification in Escherichia coli. J Biol Chem 277:8172-7 (2002) doi:10.1074/jbc.M110471200
